(3S)-3-hydroxy-L-histidine residue (Homo sapiens): relations recorded in HumanCyc
The pairs below are inferred automatically from reactions and complexes. Any citations are for those, not for the pair itself.

(3S)-3-hydroxy-L-histidine residue is produced from 2-oxoglutarate(2-).